Base-excision repair
Polymorphisms in base excision repair genes: Breast cancer risk and individual radiosensitivity. Clarice Patrono, et al. World J Clin Oncol. 2014 Dec 10;5(5):874-882. PMC4259949, F1

Base-excision repair. Simplified schematic representation of the short-patch base-excision repair pathway showing the key steps and main proteins involved in the repair of a damaged DNA base. Adapted from Costa et al[]. OGG1: 8-oxoguanine DNA glycosylase 1; APE1: Apurinic/apyrimidinic endonuclease 1; PARP-1: Poly (ADP-ribose) polymerase-1; XRCC1: X-ray repair cross complementing group 1; Polβ: DNA polymerase-β; LIGIII: DNA ligase III.

Possible Homo sapiens genes, matched automatically to the figure's text: OGG1, POLE, XRCC1
